(2E)-Tetradecenoyl-[acp] (cpd11467) in ModelSEED biochemistry

formula C25H45N2O8PRS, charge -2, mass 565.0; SMILES *[NH2+][C@@H](COP(=O)([O-])OCC(C)(C)[C@@H](O)C(=O)NCCC(=O)NCCSC(=O)/C=C/CCCCCCCCCCC)C(*)=O

Synonyms: O-(S-2E-tetradecenoylpantetheine-4'-phosphoryl)-L-serine residue; O-(S-2E-tetradecenoylpantetheine-4'-phosphoryl)-L-serine(1-) residue; O-(S-trans-tetradec-2-enoylpantetheine-4'-phosphoryl)-L-serine(1-) residue; Tetradec-2-enoyl-ACPs; a (2E)-tetradec-2-enoyl-[acp]; a trans tetradec-2-enoyl-[acp]; trans-Tetradec-2-enoyl-[acp]; trans-Tetradec-2-enoyl-[acyl-carrier protein]

KEGG C05760; MetaCyc Tetradec-2-enoyl-ACPs; ChEBI 78475; BiGG tmrs2eACP

Formed in:
- NAD + Myristoyl-ACP <=> NADH + 2 H+ + (2E)-Tetradecenoyl-[acp] (rxn05323, EC 1.3.1.9, 2.3.1.86)
- HMA <=> H2O + (2E)-Tetradecenoyl-[acp] (rxn05335, EC 2.3.1.85, 2.3.1.86)
- NADP + Myristoyl-ACP <=> NADPH + 2 H+ + (2E)-Tetradecenoyl-[acp] (rxn05351, EC 1.3.1.10, 2.3.1.85)
- FAD + Myristoyl-CoA <=> FADH2 + (2E)-Tetradecenoyl-[acp] (rxn12266)
- 3-hydroxytetradecanoyl-acp <=> H2O + (2E)-Tetradecenoyl-[acp] (rxn12934)
- NADP + Myristoyl-ACPs <=> NADPH + 2 H+ + (2E)-Tetradecenoyl-[acp] (rxn25646, EC 1.3.1.10, 1.3.1.39)
- NAD + Myristoyl-ACPs <=> NADH + 2 H+ + (2E)-Tetradecenoyl-[acp] (rxn25750, EC 1.3.1.9)
- (3R)-hydroxytetradecanoyl-[ACP] <=> H2O + (2E)-Tetradecenoyl-[acp] (rxn51456)
Consumed in:
- H2O + (2E)-Tetradecenoyl-[acp] <=> (S)-3-Hydroxytetradecanoyl-CoA (rxn12265)